Reaction: Acceptor + Cyclohexane-1-carboxyl-CoA <-> Reduced acceptor + Cyclohex-1-ene-1-carboxyl-CoA (SABIO-RK)